Proposed molecular model of VCAM-1 regulation in ccRCC-VHL–expressing cells
VHL promotes immune response against renal cell carcinoma via NF-κB–dependent regulation of VCAM-1. David Labrousse-Arias, et al. J Cell Biol. 2017 Mar 6;216(3):835-847. PMC5350518, F8

Proposed molecular model of VCAM-1 regulation in ccRCC-VHL–expressing cells. IKKα and IKKβ hydroxylation by active PHDs in normoxic (Nx) conditions allows VHL binding to IKKs. VHL-dependent regulation of IKKα promotes the noncanonical pathway, whereas regulation of IKKβ represses the canonical pathway. Alternatively, an upstream regulation of the noncanonical pathway might occur after PHD direct hydroxylation of NIK. These events regulate transcriptional effectors of the noncanonical pathway (p52–Rel B) that ultimately lead to the up-regulation of VCAM-1 in normoxia. VCAM-1 increase in the ccRCC cell membrane promotes binding to monocytes VLA-4 (α4β1 integrin) and activates their antitumoral effects. In the absence of VHL or in hypoxia, this pathway is nonfunctional, and VCAM-1 transcriptional induction is repressed. Black arrows indicate previously published data. Gray arrows indicate the proposed model based on results from this paper.

Candidate Homo sapiens genes, from OCR of the figure and alias matching: RELA, REL, RELB, VHL, VCAM1, TNF
Candidate Mus musculus genes, from OCR of the figure and alias matching: Rela, Rel, Relb, Vhl, oh, Tnf
